5-aminoimidazole ribonucleotide biosynthesis
Source: HumanCyc, through Pathway Commons. Organism: Homo sapiens.
Pathway Commons derived these pairs by rule from the database's reactions. Any PMIDs belong to those reactions, and may not test the pair.

Binary relations derived from the pathway's reactions:
GART catalyses a step that precedes the step catalysed by PFAS [PMID 2147474, 8110788, 11381136, 12450384, 18388293].
PFAS catalyses a step that precedes the step catalysed by GART [PMID 2147474, 2183217, 8110788, 11381136, 18388293].
PPAT catalyses a step that precedes the step catalysed by GART [PMID 762062, 2147474, 2183217, 4348202, 4726295, 8106516 and 3 more].
N(1)-(5-phospho-beta-D-ribosyl)glycinamide(1-) is consumed under control of GART [PMID 2147474, 11381136, 12450384, 18388293].
N(2)-formyl-N(1)-(5-phospho-beta-D-ribosyl)glycinamide(2-) is consumed under control of PFAS [PMID 8110788, 18388293].
Each of 2-formamido-N(1)-(5-O-phosphonato-beta-D-ribosyl)acetamidine, glycine zwitterion, 5-phospho-beta-D-ribosylaminium(1-) is consumed under control of GART [PMID 2147474, 2183217, 11381136, 18388293].
5-O-phosphonato-alpha-D-ribofuranosyl diphosphate(5-) is consumed under control of PPAT [PMID 762062, 4348202, 4726295, 8106516, 8380692, 9108165 and 1 more].
L-glutamine zwitterion is consumed under control of PFAS [PMID 8110788, 18388293]; PPAT [PMID 762062, 4348202, 4726295, 8106516, 8380692, 18388293].
N(1)-(5-phospho-beta-D-ribosyl)glycinamide(1-) is used to produce N(2)-formyl-N(1)-(5-phospho-beta-D-ribosyl)glycinamide(2-) [PMID 2147474, 11381136, 12450384, 18388293]; tetrahydrofolyl-poly(glutamic acid) macromolecule.
N(2)-formyl-N(1)-(5-phospho-beta-D-ribosyl)glycinamide(2-) is used to produce 2-formamido-N(1)-(5-O-phosphonato-beta-D-ribosyl)acetamidine, L-glutamate(1-) [PMID 8110788, 18388293].
2-formamido-N(1)-(5-O-phosphonato-beta-D-ribosyl)acetamidine is used to produce 5-amino-1-(5-phosphonato-beta-D-ribosyl)imidazol-3-ium [PMID 2147474, 11381136, 18388293].
Each of glycine zwitterion, 5-phospho-beta-D-ribosylaminium(1-) is used to produce N(1)-(5-phospho-beta-D-ribosyl)glycinamide(1-) [PMID 2147474, 11381136, 18388293].
5-O-phosphonato-alpha-D-ribofuranosyl diphosphate(5-) is used to produce 5-phospho-beta-D-ribosylaminium(1-), L-glutamate(1-) [PMID 762062, 4348202, 4726295, 8106516, 8380692, 9108165 and 1 more].
L-glutamine zwitterion is used to produce 2-formamido-N(1)-(5-O-phosphonato-beta-D-ribosyl)acetamidine [PMID 8110788, 18388293]; L-glutamate(1-) [PMID 762062, 1460020, 2564390, 3214421, 4348202, 4684686 and 16 more]; 5-phospho-beta-D-ribosylaminium(1-) [PMID 762062, 4348202, 4726295, 8380692, 18388293].
GART controls production of 5-amino-1-(5-phosphonato-beta-D-ribosyl)imidazol-3-ium, N(1)-(5-phospho-beta-D-ribosyl)glycinamide(1-) [PMID 2147474, 2183217, 11381136, 18388293]; N(2)-formyl-N(1)-(5-phospho-beta-D-ribosyl)glycinamide(2-) [PMID 2147474, 11381136, 12450384, 18388293]; tetrahydrofolyl-poly(glutamic acid) macromolecule [PMID 12450384].
PFAS controls production of 2-formamido-N(1)-(5-O-phosphonato-beta-D-ribosyl)acetamidine, L-glutamate(1-) [PMID 8110788, 18388293].
PPAT controls production of 5-phospho-beta-D-ribosylaminium(1-), L-glutamate(1-) [PMID 762062, 4348202, 4726295, 8106516, 8380692, 9108165 and 1 more].
N(2)-formyl-N(1)-(5-phospho-beta-D-ribosyl)glycinamide(2-) reacts with L-glutamine zwitterion [PMID 8110788, 18388293].
glycine zwitterion reacts with 5-phospho-beta-D-ribosylaminium(1-) [PMID 2147474, 11381136, 18388293].
5-O-phosphonato-alpha-D-ribofuranosyl diphosphate(5-) reacts with L-glutamine zwitterion [PMID 762062, 4348202, 4726295, 8380692, 18388293].

Genes (3): GART, PFAS, PPAT
Small molecules (10): 2-formamido-N(1)-(5-O-phosphonato-beta-D-ribosyl)acetamidine; 5-O-phosphonato-alpha-D-ribofuranosyl diphosphate(5-); 5-amino-1-(5-phosphonato-beta-D-ribosyl)imidazol-3-ium; 5-phospho-beta-D-ribosylaminium(1-); L-glutamate(1-); L-glutamine zwitterion; N(1)-(5-phospho-beta-D-ribosyl)glycinamide(1-); N(2)-formyl-N(1)-(5-phospho-beta-D-ribosyl)glycinamide(2-); glycine zwitterion; tetrahydrofolyl-poly(glutamic acid) macromolecule